Orc4:Orc5:Orc3:Orc2:origin (Orc4:Orc5:Orc3:Orc2:origin [nucleoplasm])
Signalling relations curated in SPIKE. Organism: Homo sapiens.
Generated from Reactome Orc4_Orc5_Orc3_Orc2_origin__nucleoplasm_1

Complex with members: Orc5:Orc3:Orc2:origin, ORC4